One subsystem of Jerby2010_Liver_Metabolism (BioModels MODEL1009150002), a genome-scale metabolic model of an unnamed organism: 30 reactions and 102 genes.

- Ethanol + Hydrogen peroxide => Acetaldehyde + 2 H2O in the peroxisome. catalase A, peroxisomal (ethanol) (EC 1.11.1.6), encoded by 847.1.
- D-Glucose 1-phosphate <=> D-Glucose 6-phosphate in the cytoplasm. phosphoglucomutase (EC 5.4.2.2, 5.4.2.5, 5.4.2.8), encoded by (5236.1) or (55276.1).
- D-Glucose 6-phosphate <=> D-Fructose 6-phosphate in the cytoplasm. glucose-6-phosphate isomerase (EC 5.3.1.9), encoded by 2821.1.
- ATP + D-Fructose 6-phosphate => ADP + D-Fructose 1,6-bisphosphate + H+ in the cytoplasm. phosphofructokinase (EC 2.7.1.11), encoded by (5214.1) or (5211.2) or (5214.1 and 5211.1) or (5214.1 and 5213.1) or (5213.1) or (5214.1 and 5211.2) or (5211.1) or (5211.1 and 5213.1) or (5213.1 and 5211.2).
- D-Fructose 1,6-bisphosphate + H2O => D-Fructose 6-phosphate + Phosphate in the cytoplasm. fructose-bisphosphatase (EC 3.1.3.11), encoded by (2203.1) or (8789.1).
- D-Fructose 1,6-bisphosphate <=> Dihydroxyacetone phosphate + Glyceraldehyde 3-phosphate in the cytoplasm. fructose-bisphosphate aldolase (EC 4.1.2.13), encoded by (226.2) or (226.1) or (226.3) or (230.1) or (229.1).
- Dihydroxyacetone phosphate <=> Glyceraldehyde 3-phosphate in the cytoplasm. triose-phosphate isomerase (EC 5.3.1.1), encoded by (7167.1) or (286016.1).
- Glyceraldehyde 3-phosphate + NAD+ + Phosphate <=> 3-Phospho-D-glyceroyl phosphate + H+ + NADH in the cytoplasm. glyceraldehyde-3-phosphate dehydrogenase (EC 1.2.1.12, 1.2.1.59), encoded by (2597.1) or (26330.1).
- 3-Phospho-D-glyceroyl phosphate + H2O => 3-Phospho-D-glycerate + H+ + Phosphate in the cytoplasm. acylphosphatase (EC 3.6.1.7), encoded by (112611.1) or (98.1) or (97.2) or (97.1).
- D-Glycerate 2-phosphate <=> 3-Phospho-D-glycerate in the cytoplasm. phosphoglycerate mutase (EC 5.4.2.1, 5.4.2.11, 5.4.2.12), encoded by (669.1) or (5223.1) or (5224.2) or (5224.1) or (669.2).
- 3-Phospho-D-glycerate + ATP <=> 3-Phospho-D-glyceroyl phosphate + ADP in the cytoplasm. phosphoglycerate kinase (EC 2.7.2.3), encoded by (5230.1) or (348477.1) or (5232.1).
- 3-Phospho-D-glyceroyl phosphate <=> 2,3-Disphospho-D-glycerate + H+ in the cytoplasm. Diphosphoglyceromutase (EC 5.4.2.4), encoded by (669.1) or (5223.1) or (5224.2) or (5224.1) or (669.2).
- 2,3-Disphospho-D-glycerate + H2O => 3-Phospho-D-glycerate + Phosphate in the cytoplasm. Diphosphoglycerate phosphatase, encoded by (669.2) or (5223.1) or (5224.2) or (5224.1) or (669.1).
- L-Lactate + NAD+ <=> H+ + NADH + Pyruvate in the cytoplasm. L-lactate dehydrogenase (EC 1.1.1.27), encoded by (3945.1 and 3939.1) or (160287.1) or (3948.2) or (3939.1) or (3948.1) or (55293.1) or (3945.1) or (92483.1).
- D-Glycerate 2-phosphate <=> H2O + Phosphoenolpyruvate in the cytoplasm. enolase (EC 4.2.1.11), encoded by (2023.1) or (2027.1) or (26237.1) or (2027.2) or (2026.1).
- ADP + H+ + Phosphoenolpyruvate => ATP + Pyruvate in the cytoplasm. pyruvate kinase (EC 2.7.1.40), encoded by (113452.1) or (5315.2) or (5313.1) or (5315.1) or (5313.2) or (5315.3).
- Ethanol + NADP+ => Acetaldehyde + H+ + NADPH in the cytoplasm. alcohol dehydrogenase (ethanol, NADP), forward reaction, encoded by (10327.1) or (10327.2).
- Acetaldehyde + H2O + NAD+ => Acetate + 2 H+ + NADH in the cytoplasm. aldehyde dehydrogenase (acetaldehyde, NAD) (EC 1.2.1.3, 1.2.1.5), encoded by (218.1) or (501.1) or (8854.2) or (224.1) or (222.1) or (8854.1) or (221.1) or (216.1) or (8854.3) or (223.1) or (220.1).
- Acetate + ATP + CoA => Acetyl-CoA + AMP + Diphosphate in the cytoplasm. acetyl-CoA synthetase (EC 6.2.1.1), encoded by (65985.1) or (55902.2) or (55902.1).
- Acetaldehyde + H2O + NADP+ => Acetate + 2 H+ + NADPH in the cytoplasm. aldehyde dehydrogenase (acetaldehyde, NADP) (EC 1.2.1.-, 1.2.1.4, 1.2.1.5), encoded by (223.1) or (221.1) or (218.1) or (8854.1) or (8854.3) or (222.1) or (8854.2) or (224.1).
- Acetaldehyde + H2O + NAD+ => Acetate + 2 H+ + NADH in the mitochondrion. aldehyde dehydrogenase (acetylaldehyde, NAD), mitochondrial (EC 1.2.1.3, 1.2.1.5), encoded by (219.1) or (217.1).
- Acetate + ATP + CoA => Acetyl-CoA + AMP + Diphosphate in the mitochondrion. acetyl-CoA synthetase (EC 6.2.1.1), encoded by 84532.1.
- Ethanol + H+ + NADPH + O2 => Acetaldehyde + 2 H2O + NADP+ in the cytoplasm. ethanol monooxygenase, encoded by 1571.1.
- Ethanol + NAD+ => Acetaldehyde + H+ + NADH in the cytoplasm. alcohol dehydrogenase, forward rxn (ethanol -> acetaldehyde), encoded by (126.1 and 124.1) or (131.1) or (126.1) or (125.1 and 126.1) or (128.1) or (137872.1) or (125.1) or (284273.2) or (127.1) or (124.1) or (125.1 and 124.1) or (284273.1) or (130.1) or (126.1).
- FAD [mitochondrion] + Glycerol 3-phosphate [cytoplasm] => Dihydroxyacetone phosphate [cytoplasm] + FADH2 [mitochondrion]. glycerol-3-phosphate dehydrogenase (FAD), mitochondrial (EC 1.1.99.5), encoded by 2820.1.
- ATP + D-Glucose => ADP + D-Glucose 6-phosphate + H+ in the cytoplasm. hexokinase (D-glucose:ATP) (EC 2.7.1.1, 2.7.1.2), encoded by (3098.3) or (80201.1) or (2645.3) or (3098.4) or (3099.1) or (2645.2) or (3098.5) or (2645.1) or (3098.1) or (3101.1) or (3098.2).
- CoA + NAD+ + Pyruvate => Acetyl-CoA + CO2 + NADH in the mitochondrion. pyruvate dehydrogenase (EC 1.2.1, 1.2.1.51, 1.2.4.1), encoded by (1738.1 and 8050.1) and (5161.1 and 5162.1) and (1737.1) or (1738.1 and 8050.1) and (5160.1 and 5162.1) and (1737.1).
- GTP + Oxaloacetate => CO2 + GDP + Phosphoenolpyruvate in the cytoplasm. Phosphoenolpyruvate carboxykinase (GTP), encoded by 5105.1.
- GTP + Oxaloacetate => CO2 + GDP + Phosphoenolpyruvate in the mitochondrion. Phosphoenolpyruvate carboxykinase (GTP) (EC 4.1.1.32), encoded by 5106.1.
- D-Glucose 6-phosphate + H2O => D-Glucose + Phosphate in the endoplasmic_reticulum. glucose-6-phosphate phosphatase, edoplasmic reticular (EC 3.1.3.58, 3.1.3.9), encoded by (57818.1) or (2538.1) or (92579.1).

Genes: 847.1, 5236.1, 55276.1, 84532.1, 2821.1, 112611.1, 98.1, 97.2, 97.1, 669.2, 5223.1, 5224.2, 5224.1, 669.1, 2597.1, 26330.1, 5214.1, 5211.2, 5211.1, 5213.1, 3945.1, 3939.1, 160287.1, 3948.2, 3948.1, 55293.1, 92483.1, 2023.1, 2027.1, 26237.1, 2027.2, 2026.1, 10327.1, 10327.2, 2203.1, 8789.1, 219.1, 217.1, 1571.1, 7167.1, 286016.1, 5230.1, 348477.1, 5232.1, 126.1, 124.1, 131.1, 125.1, 128.1, 137872.1, 284273.2, 127.1, 284273.1, 130.1, 2820.1, 3098.3, 80201.1, 2645.3, 3098.4, 3099.1, 2645.2, 3098.5, 2645.1, 3098.1, 3101.1, 3098.2, 1738.1, 8050.1, 5161.1, 5162.1, 1737.1, 5160.1, 218.1, 501.1, 8854.2, 224.1, 222.1, 8854.1, 221.1, 216.1, 8854.3, 223.1, 220.1, 5105.1, 5106.1, 57818.1, 2538.1, 92579.1, 226.2, 226.1, 226.3, 230.1, 229.1, 113452.1, 5315.2, 5313.1, 5315.1, 5313.2, 5315.3, 65985.1, 55902.2, 55902.1

Subsystem: Glycolysis/Gluconeogenesis